plastochromanol 8
organism not stated, Comparative Toxicogenomics Database, MeSH C013649

Plastochromanol 8 results in decreased activity of protein:
- HMGCR (PMID 8169651)

Plastochromanol 8 results in increased activity of protein:
- NR1I2 (PMID 15649653)

Effects on cell and tissue processes:
- plastochromanol 8 affects cholesterol biosynthetic process, in Liver (PMID 8169651)
- [plastochromanol 8 affects cholesterol biosynthetic process] which results in decreased abundance of Cholesterol, in Serum (PMID 8169651)
